HGFAC: pathway-derived functional interactions
Reactome functional interaction network. Organism: Homo sapiens.

- HGFAC acts on [catalysis] HGF.
- HGFAC is inhibited by (-) [inhibition] SPINT1.